M6A writer and eraser proteins in HCC
Unveiling the dynamics and therapeutic potential of m6A methyltransferases and demethylases in liver diseases. Ya-Ning Chen, et al. Int J Biol Sci. 2025;21(14). PMC12594591, F5

The role of m6A writer and eraser proteins in HCC. Methyltransferases: Mettl3 activates cholesterol synthesis via Scap mRNA translation to promote tumor growth; Wtap regulates P27 through Ets1 mRNA for HCC oncogenesis; Virma degrades Rnd3 mRNA to drive migration/invasion. Demethyltransferases: Fto generates Cxcl5 via Cebpa mRNA translation to facilitate HCC cell growth; Alkbh5 degrades Lypd1 mRNA to enhance migration, and activates tumor-associated macrophages (TAM) via Map3k8 mRNA, exacerbating migration/invasion through Jnk/Erk pathway and elevated Il10/Tgf-β, collectively demonstrating how m6A modifications influence HCC development and tumor microenvironment

Text mining of the figure suggests these Homo sapiens genes: METTL3, SCAP, FTO, CEBPA, CXCL5, GZMB, WTAP, CDK1, CCNA2, ALKBH5, ETS1, LYPD1, VIRMA, RND3, MAP3K8, IL10, TAM
